PTGDR: innate immunity interactions
Curated in InnateDB. Organism: Homo sapiens.

PTGDR interacts with PTGDR2 (physical association). coimmunoprecipitation, epithelial cell, embryonic kidney cell line, PMID 22442685